pyruvate fermentation to (S)-acetoin

Organisms with evidence: Escherichia coli str. K-12 substr. MG1655, Cupriavidus necator H16, Methanococcus aeolicus, Lactococcus lactis subsp. lactis bv. diacetylactis, Klebsiella pneumoniae, Serratia marcescens, Klebsiella aerogenes
Source: MetaCyc

Reactions in order:
1. H+ + 2 pyruvate => (S)-2-acetolactate + CO2 (EC 2.2.1.6; ACETOLACTSYN-RXN)
   enzyme: acetolactate synthase [Escherichia coli], encoded by ilvM (b3769); cofactors: FAD, thiamine diphosphate; inhibited by sulfometuron methyl, glyoxylate; located in cytosol
   enzyme: (S)-2-acetolactate synthase [Ralstonia eutropha], encoded by ilvH (Q0KCU3) + ilvB (Q0KCU4); cofactors: FAD, thiamine diphosphate; inhibited by L-leucine, L-isoleucine, 3-methyl-2-oxobutanoate, (2R)-2,3-dihydroxy-3-methylbutanoate, L-valine
   enzyme: pyruvate:pyruvate acetaldehydetransferase (decarboxylating) [Methanococcus aeolicus], encoded by ilvB (O08353) + ilvN (O08354); cofactors: a flavin, thiamine diphosphate, Mg2+; inhibited by L-isoleucine (competitive), L-valine (competitive)
   enzyme: α-acetolactate synthase [Lactococcus lactis], encoded by als (Q7DAV2)
   enzyme: acetolactate synthase [Escherichia coli], encoded by ilvB (b3671) + ilvN (b3670); cofactors: FAD, thiamine diphosphate, Mg2+; inhibited by L-leucine, 2-oxobutanoate, L-valine; located in cytosol
   enzyme: acetolactate synthase [Escherichia coli], encoded by ilvI (b0077) + ilvH (b0078); cofactors: thiamine diphosphate, FAD, Mg2+; inhibited by L-isoleucine, L-valine, sulfometuron methyl, L-leucine; located in cytosol
   enzyme: acetolactate synthase [Klebsiella pneumoniae], encoded by budB (P27696); cofactors: thiamine diphosphate
   enzyme: acetolactate synthase [Escherichia coli], encoded by ilvG (b4488)
2. (S)-2-acetolactate + an oxidized unknown electron carrier + H+ => diacetyl + CO2 + a reduced unknown electron carrier (RXN-6081; spontaneous)
3. diacetyl + NADH + H+ => (S)-acetoin + NAD+ (EC 1.1.1.304; RXN-11032)
   enzyme: [(S)-acetoin forming]-diacetyl reductase, gene not recorded (protein acetoin reductase subunit)
   enzyme: [(S)-acetoin forming]-diacetyl reductase [Klebsiella pneumoniae], encoded by budC (Q48436)
   enzyme: diacetyl reductase [(S)-acetoin forming] [Serratia marcescens], encoded by budC (AB868_02667); cofactors: Mg2+
   enzyme: diacetyl reductase [Escherichia coli], encoded by ucpA (b2426)
   enzyme: [(S)-acetoin forming]-diacetyl reductase [Enterobacter aerogenes], encoded by budC

Genes (10): ilvM, ilvH, ilvB, ilvN, als, ilvI, budB, ilvG, budC, ucpA

Identifier: PWY-6389
Synonyms: L-acetoin biosynthesis; pyruvic acid fermentation to (S)-acetoin
Pathway class: Pyruvate Fermentation to Acetoin
Part of: superpathway of 2,3-butanediol biosynthesis
Expected taxonomic range: Fungi; Bacteria
Key reactions: [(S)-acetoin forming]-diacetyl reductase
